A compound

Properties:
* Formula: C7H6O3
* Exact mass: 138.0317
* Mol weight: 138.12

Reactions:
* this compound <=> Phenol + CO2 (R01238, EC 4.1.1.61)
* 4-Hydroxybenzaldehyde + NAD+ + H2O <=> this compound + NADH + H+ (R01293, EC 1.2.1.28, 1.2.1.64)
* 4-Hydroxybenzaldehyde + NADP+ + H2O <=> this compound + NADPH + H+ (R01294, EC 1.2.1.7, 1.2.1.96)
* Benzoate + [Reduced NADPH---hemoprotein reductase] + Oxygen <=> this compound + [Oxidized NADPH---hemoprotein reductase] + H2O (R01295, EC 1.14.14.92)
* this compound + Oxygen + NADH + H+ <=> 3,4-Dihydroxybenzoate + NAD+ + H2O (R01296, EC 1.14.13.33)
* this compound + Oxygen + NADH + H+ <=> Hydroquinone + CO2 + NAD+ + H2O (R01297, EC 1.14.13.64)
* this compound + Oxygen + NADPH + H+ <=> 3,4-Dihydroxybenzoate + NADP+ + H2O (R01298, EC 1.14.13.2, 1.14.13.33)
* this compound + Oxygen + NADPH + H+ <=> Hydroquinone + CO2 + NADP+ + H2O (R01299, EC 1.14.13.64)
* ATP + this compound + CoA <=> AMP + Diphosphate + 4-Hydroxybenzoyl-CoA (R01300, EC 6.2.1.27)
* 4-Hydroxybenzoyl-CoA + H2O <=> this compound + CoA (R01301, EC 3.1.2.23)
* this compound + Pyruvate <=> Chorismate (R01302, EC 4.1.3.40)
* this compound + Acceptor + H2O <=> 4-Hydroxybenzaldehyde + Reduced acceptor + Oxygen (R01303, EC 1.14.99.-)
* UDP-glucose + this compound <=> UDP + 4-(beta-D-Glucosyloxy)benzoate (R01304, EC 2.4.1.194)
* 4-Hydroxyphenacyl alcohol + Oxygen <=> this compound + Formate (R01305, EC 1.13.11.41)
* 4-Methoxybenzoate + Reduced acceptor + Oxygen <=> this compound + Formaldehyde + Acceptor + H2O (R01306, EC 1.14.99.15)
* 4-Chlorobenzoate + H2O <=> this compound + Cl- + H+ (R01307, EC 3.8.1.6)
* this compound + Acetate + NADH + H+ <=> 4-Coumarate + 2 H2O + NAD+ (R01308)
* all-trans-Polyprenyl diphosphate + this compound <=> 4-Hydroxy-3-polyprenylbenzoate + Diphosphate (R05000, EC 2.5.1.39)
* Phenolic phosphate + CO2 + H2O <=> this compound + Orthophosphate (R05603, EC 4.1.1.123, 6.4.1.-)
* all-trans-Octaprenyl diphosphate + this compound <=> 3-Octaprenyl-4-hydroxybenzoate + Diphosphate (R05615, EC 2.5.1.39)
* all-trans-Hexaprenyl diphosphate + this compound <=> 3-Hexaprenyl-4-hydroxybenzoate + Diphosphate (R05616, EC 2.5.1.39)
* 2,3-Bis(4-hydroxyphenyl)-1,2-propanediol <=> 4-Hydroxyphenacyl alcohol + this compound (R06889, EC 1.13.-.-)
* all-trans-Nonaprenyl diphosphate + this compound <=> Diphosphate + 3-Nonaprenyl-4-hydroxybenzoate (R07273, EC 2.5.1.39)
* 4-(beta-D-Glucosyloxy)benzoate + H2O <=> this compound + D-Glucose (R09039, EC 3.2.1.-)
* this compound + Geranyl diphosphate <=> Geranyl-hydroxybenzoate + Diphosphate (R09040, EC 2.5.1.93)
* 4-Hydroxyphenyl-4-hydroxybenzoate + H2O <=> this compound + Hydroquinone (R09105, EC 3.1.1.-)
* 5-Phospho-alpha-D-ribose 1-diphosphate + this compound <=> 4-(beta-D-Ribofuranosyl)phenol 5'-phosphate + CO2 + Diphosphate (R11102, EC 2.4.2.54)
* ATP + this compound <=> Diphosphate + 4-Hydroxybenzoyl-adenylate (R11608, EC 6.2.1.50)
* ATP + this compound + Acyl-carrier protein <=> AMP + Diphosphate + 4-Hydroxybenzoyl-[acp] (R11872, EC 6.2.1.50)
* this compound + 2 NADPH + 2 Bromide + 2 Oxygen + 4 H+ <=> 2,4-Dibromophenol + 2 NADP+ + CO2 + 4 H2O (R12013, EC 1.14.19.55)
* this compound + NADPH + Bromide + Oxygen + 2 H+ <=> 3-Bromo-4-hydroxybenzoate + NADP+ + 2 H2O (R12015, EC 1.14.19.55)
* 4-Oxocyclohex-2,5-dienecarboxylate <=> this compound (R13326)

Pathways:
* Ubiquinone and other terpenoid-quinone biosynthesis (map00130)
* Benzoate degradation (map00362)
* Bisphenol degradation (map00363)
* Toluene degradation (map00623)
* Aminobenzoate degradation (map00627)
* Folate biosynthesis (map00790)
* Biosynthesis of phenylpropanoids (map01061)
* Metabolic pathways (map01100)
* Biosynthesis of secondary metabolites (map01110)
* Microbial metabolism in diverse environments (map01120)
* Degradation of aromatic compounds (map01220)
* Biosynthesis of cofactors (map01240)
* Benzoic acid family (map07110)

Modules:
* Ubiquinone biosynthesis, prokaryotes, chorismate (+ polyprenyl-PP) => ubiquinol (M00117)
* Ubiquinone biosynthesis, eukaryotes, 4-hydroxybenzoate + polyprenyl-PP => ubiquinone (M00128)
* Ubiquinone biosynthesis, O2-independent, prokaryotes, chorismate (+ polyprenyl-PP) => ubiquinol (M00989)

Classification:
* Dietary phytochemicals [br08012.html] > Flavonoids

Name of this compound: 4-Hydroxybenzoate
KEGG compound C00156
Also called: Hydroxybenzoic acid; 4-Hydroxybenzoic acid; Hydroxybenzenecarboxylic acid

Cross-references:
* CAS: 99-96-7
* PubChem: 3456
* KNApSAcK: C00000856
* PDB-CCD: PHB[PDBj]
* NIKKAJI: J43.201F
